Pathway figure: HACS1 signaling adaptor protein recognizes a motif in the paired immunoglobulin receptor B cytoplasmic domain
Paper: HACS1 signaling adaptor protein recognizes a motif in the paired immunoglobulin receptor B cytoplasmic domain. Jamie J. Kwan, et al. Commun Biol. 2020;3:672. PMC7666139, Fig. 7
Possible Mus musculus genes, matched automatically to the figure's text: Bcr, Pirb, Syk, Sh2, Sh3

Caption: (a) Experimental evidence to date places PIRB in an antagonistic role towards several kinds of positive receptor signals, including those from B cell antigen receptor (BCR). Antagonism is achieved by the binding of SHP1 phosphatase to phosphorylated ITIMs, that in turn, prevent critical phosphorylations on BCR by kinases including Syk. The SHP1-PIRB relationship also antagonizes pathways associated with neuronal plasticity. (b) A similar representation of BCR and PIRB signaling that incorporates the HACS1 relationship presented in this study. If HACS1 can either displace or compete with SHP1 for binding PIRB, Syk may remain activated thereby enabling enhanced BCR signaling and neuronal plasticity. In its adaptor role, HACS1 can bring a different set of regulatory and signaling proteins to PIRB.
